Organism: Homo sapiens

Regulation collected from pathway and interaction resources:
- UHRF1 (E3 ubiquitin-protein ligase UHRF1) activates [this gene product] [BioGRID, HINT, IntAct, Lit-BM-17, SPIKE; PMID 24368767, 27045799, 27049577, 37247564, 17673620, 17934516, 19798101, 21268065, 21745816, 24782312, 31322780, 19800870, 20613874, 21045206, 22064703, 26065575, 19308066, 20210320]
- PCNA (DNA sliding clamp PCNA) activates [this gene product] [BioGRID, ELM, HINT, HPRD, LMPID, SPIKE; PMID 12354094, 9302295, 28073635, 31235252, 12171929, 22606318, 17991895, 18384127]
- AKT1 (RAC-alpha serine/threonine-protein kinase) activates [this gene product] [DIP, IntAct, PhosphoSite, REACH, SIGNOR, Sparser, Wang, dbPTM, iPTMnet; PMID 21151116, 24492612, 26553800, 21565170, 25949795, 26216216, 27521372]
- CDK5 (Cyclin-dependent kinase 5) activates [this gene product] [ELM, PhosphoSite, REACH, SIGNOR, iPTMnet; PMID 21565170, 26815200, 27206849]
- EHMT2 (Histone-lysine N-methyltransferase EHMT2) acts on [this gene product] [dbPTM; PMID 16916647, 19608861, 21947282]
- SETD7 (Histone-lysine N-methyltransferase SETD7) acts on [this gene product] [DIP, HINT, IntAct, Lit-BM-17, Sparser, dbPTM; PMID 19282482, 21151116, 29416619]
- STAT3 (Signal transducer and activator of transcription 3) activates [this gene product] [BioGRID, InnateDB, SPIKE, Wang; PMID 25854163, 15870198, 16861352]
- CDK1 (Cyclin-dependent kinase 1) activates [this gene product] [ELM, PhosphoSite, REACH, SIGNOR, Sparser, iPTMnet; PMID 21565170, 27220480]
- E2F1 (Transcription factor E2F1) activates [this gene product] [ACSN, SPIKE; PMID 15867357, 18319725]
- CDK2 (Cyclin-dependent kinase 2) activates [this gene product] [ELM, PhosphoSite, REACH, SIGNOR, iPTMnet; PMID 21565170]
- GSK3B (Glycogen synthase kinase-3 beta) inhibits [this gene product] [SIGNOR; PMID 20093774]
- HELLS (Lymphoid-specific helicase) activates [this gene product] [SPIKE; PMID 17967891]
- MECP2 (Methyl-CpG-binding protein 2) activates [this gene product] [SIGNOR; PMID 12473678]
- PRKAA1 (5'-AMP-activated protein kinase catalytic subunit alpha-1) inhibits [this gene product] [PhosphoSite, SIGNOR; PMID 28143904]
- PRKAA1+PRKAA2+PRKAB1+PRKAB2+PRKAG1+PRKAG2+PRKAG3 complex inhibits [this gene product] [SIGNOR; PMID 28143904]
- PRKAG2 (5'-AMP-activated protein kinase subunit gamma-2) acts on [this gene product] [SIGNOR; PMID 28143904]
- RBBP7 (Histone-binding protein RBBP7) inhibits [this gene product] [SIGNOR; PMID 28143904]
- TP53 (Cellular tumor antigen p53) inhibits [this gene product] [SPIKE; PMID 18431400]
- Signalling regulators without a cited paper, each acts on [this gene product]: CDK4 [PhosphoSite]; MTOR [HPRD, PhosphoSite, iPTMnet, phosphoELM]
- Signalling regulators without a cited paper, each activates [this gene product]: EP300 [Wang]
- SP1 (Transcription factor Sp1) activates (majority of sources) or inhibits [this gene product] [ExTRI, NTNU.Curated, TFactS, TRRUST, DoRothEA confidence D; PMID 12071960, 19201992, 19211935, 20570896, 23142053, 23457487]
- STAT3 (Signal transducer and activator of transcription 3) induces transcription of [this gene product] [ExTRI, NTNU.Curated, TRRUST, DoRothEA confidence D; PMID 16861352, 19339266, 19887607, 21944426, 23604529]
- TP53 (Cellular tumor antigen p53) inhibits (majority of sources) or activates [this gene product] [ARACNe-GTEx, ExTRI, NTNU.Curated, TRRUST, DoRothEA confidence A; PMID 14583449, 18038118, 18555750, 20570896, 21478913]
- E2F1 (Transcription factor E2F1) activates (majority of sources) or inhibits [this gene product] [ARACNe-GTEx, PAZAR, Pavlidis2021, TFactS, TRRUST, DoRothEA confidence A; PMID 15867357, 17575144, 24502362]
- NFKB1 complex induces transcription of [this gene product] [ExTRI, NTNU.Curated; PMID 23457487, 24025864]
- NFKB1+NFKB2 complex induces transcription of [this gene product] [ExTRI, NTNU.Curated; PMID 23457487, 24025864]
- NFKB1+REL complex induces transcription of [this gene product] [ExTRI, NTNU.Curated; PMID 23457487, 24025864]
- NFKB1+RELA complex induces transcription of [this gene product] [ExTRI, NTNU.Curated; PMID 23457487, 24025864]
- NFKB1+RELB complex induces transcription of [this gene product] [ExTRI, NTNU.Curated; PMID 23457487, 24025864]
- NFKB2 complex induces transcription of [this gene product] [ExTRI, NTNU.Curated; PMID 23457487, 24025864]
- NFKB2+REL complex induces transcription of [this gene product] [ExTRI, NTNU.Curated; PMID 23457487, 24025864]
- NFKB2+RELA complex induces transcription of [this gene product] [ExTRI, NTNU.Curated; PMID 23457487, 24025864]
- NFKB2+RELB complex induces transcription of [this gene product] [ExTRI, NTNU.Curated; PMID 23457487, 24025864]
- POU5F1 (POU domain, class 5, transcription factor 1) induces transcription of [this gene product] [Pavlidis2021, SIGNOR; PMID 22795133, 30140294]
- REL complex induces transcription of [this gene product] [ExTRI, NTNU.Curated; PMID 23457487, 24025864]
- RELA (Transcription factor p65) induces transcription of [this gene product] [ExTRI, NTNU.Curated; PMID 23457487, 24025864]
- RELA complex induces transcription of [this gene product] [ExTRI, NTNU.Curated; PMID 23457487, 24025864]
- RELA+RELB complex induces transcription of [this gene product] [ExTRI, NTNU.Curated; PMID 23457487, 24025864]
- RELB complex induces transcription of [this gene product] [ExTRI, NTNU.Curated; PMID 23457487, 24025864]
- REL+RELA complex induces transcription of [this gene product] [ExTRI, NTNU.Curated; PMID 23457487, 24025864]
- REL+RELB complex induces transcription of [this gene product] [ExTRI, NTNU.Curated; PMID 23457487, 24025864]
- APC (Adenomatous polyposis coli protein) represses transcription of [this gene product] [TRRUST; PMID 12538344]
- AR (Androgen receptor) regulates transcription of [this gene product] [HTRIdb; PMID 20610535]
- CTNNB1 (Catenin beta-1) induces transcription of [this gene product] [TFactS; PMID 12538344]
- DMAP1 (DNA methyltransferase 1-associated protein 1) induces transcription of [this gene product] [TRRUST; PMID 20864525]
- EP300 (Histone acetyltransferase p300) induces transcription of [this gene product] [ENCODE-proximal, TFactS, TRRUST; PMID 19275888]
- ESR1 (Estrogen receptor) induces transcription of [this gene product] [ExTRI, NTNU.Curated, PAZAR, DoRothEA confidence D; PMID 22975348]
- ESRRG (Estrogen-related receptor gamma) induces transcription of [this gene product] [ExTRI, NTNU.Curated; PMID 21459093]
- HBP1 (HMG box-containing protein 1) represses transcription of [this gene product] [ExTRI, TRRUST, DoRothEA confidence D; PMID 23249948]
- HDAC1 (Histone deacetylase 1) represses transcription of [this gene product] [SIGNOR, TRRUST; PMID 23242655]
- HDAC2 (Histone deacetylase 2) represses transcription of [this gene product] [TRRUST; PMID 22328086]
- MTF1 (Metal regulatory transcription factor 1) induces transcription of [this gene product] [ExTRI, NTNU.Curated; PMID 22362755]
- NANOG (Homeobox protein NANOG) induces transcription of [this gene product] [SIGNOR; PMID 22795133]
- NFKB1 (Nuclear factor NF-kappa-B p105 subunit) induces transcription of [this gene product] [ExTRI, NTNU.Curated; PMID 24025864]
- NPM1 (Nucleophosmin) induces transcription of [this gene product] [TRRUST; PMID 19887607]
- NR0B2 (Nuclear receptor subfamily 0 group B member 2) represses transcription of [this gene product] [ExTRI, NTNU.Curated; PMID 21459093]
- SP3 (Transcription factor Sp3) induces transcription of [this gene product] [ExTRI, NTNU.Curated; PMID 12071960]
- hsa-miR-148a targets the mRNA of [this gene product] [miRTarBase, miRecords; PMID 20146264, 20483747, 22167392, 24515776, 24714841, 26872375, 27859417, 35836014, 36959680]
- hsa-miR-152-3p targets the mRNA of [this gene product] [miRDeathDB, miRTarBase, ncRDeathDB; PMID 21868754, 20146264, 20578129, 20841484, 23125218, 23318422, 36959680, 25330074]
- hsa-miR-185 targets the mRNA of [this gene product] [miRTarBase; PMID 21962230, 23318422, 23846337]
- hsa-miR-140 targets the mRNA of [this gene product] [miRTarBase; PMID 22898998, 27021683]
- hsa-miR-142-5p targets the mRNA of [this gene product] [miRTarBase; PMID 34321149, 37403081]
- hsa-miR-148b targets the mRNA of [this gene product] [miRTarBase, miRecords; PMID 36959680, 21205300]
- hsa-miR-342-3p targets the mRNA of [this gene product] [miRTarBase, miRecords; PMID 21565830, 27302063]
- hsa-miR-126 targets the mRNA of [this gene product] [miRTarBase; PMID 21538319]
- hsa-miR-152-5p targets the mRNA of [this gene product] [ncRDeathDB; PMID 25330074]
- hsa-miR-17-3p;hsa-miR-17* targets the mRNA of [this gene product] [miRTarBase; PMID 33262617]
- hsa-miR-17-5p targets the mRNA of [this gene product] [miRTarBase; PMID 23306545]
- hsa-miR-18a-5p targets the mRNA of [this gene product] [miRTarBase; PMID 23306545]
- hsa-miR-19a targets the mRNA of [this gene product] [miRTarBase; PMID 23306545]
- hsa-miR-19b-3p targets the mRNA of [this gene product] [miRTarBase; PMID 23306545]
- hsa-miR-200a-3p targets the mRNA of [this gene product] [miRTarBase; PMID 25595591]
- hsa-miR-200b-3p targets the mRNA of [this gene product] [miRTarBase; PMID 25595591]
- hsa-miR-20;hsa-miR-20a targets the mRNA of [this gene product] [miRTarBase; PMID 23306545]
- hsa-miR-29a-3p targets the mRNA of [this gene product] [miRTarBase; PMID 23789939]
- hsa-miR-29b targets the mRNA of [this gene product] [miRTarBase; PMID 23179556]
- hsa-miR-30a-5p targets the mRNA of [this gene product] [miRTarBase; PMID 28222434]
- hsa-miR-30b-5p targets the mRNA of [this gene product] [miRTarBase; PMID 24913034]
- hsa-miR-30c targets the mRNA of [this gene product] [miRTarBase; PMID 28222434]
- hsa-miR-429 targets the mRNA of [this gene product] [miRTarBase; PMID 25595591]
- hsa-miR-887-3p targets the mRNA of [this gene product] [miRTarBase; PMID 35795731]
- hsa-miR-92a-3p targets the mRNA of [this gene product] [miRTarBase; PMID 23306545]
- Small molecules without a cited paper, each acts on [this gene product]: 3657, 3690, 4212, 448537, 451668, 9444 [CancerDrugsDB]
- Xist acts on [this gene product] [ncRDeathDB; PMID 8769643]
- Phosphorylation at Ser127 by CDK4 [PhosphoSite]
- Methylation at Lys142 by SETD7 [dbPTM; PMID 21151116]
- Phosphorylation at Ser143 by AKT1 [PhosphoSite, REACH, SIGNOR, Sparser, dbPTM; PMID 21151116, 21565170, 25949795, 26216216, 27521372]
- Phosphorylation at Ser154 by CDK1 [PhosphoSite, REACH, SIGNOR, Sparser; PMID 21565170, 27220480]; CDK2 [PhosphoSite, REACH, SIGNOR; PMID 21565170]; CDK5 [PhosphoSite, REACH, SIGNOR; PMID 21565170]
- Phosphorylation at Ser714 by PRKAG2 [SIGNOR; PMID 28143904]; PRKAG1 [SIGNOR; PMID 28143904]; PRKAG3 [SIGNOR; PMID 28143904]; PRKAA1 [SIGNOR; PMID 28143904]; PRKAB1 [SIGNOR; PMID 28143904]; PRKAB2 [SIGNOR; PMID 28143904]; PRKAA2 [SIGNOR; PMID 28143904]; MTOR [PhosphoSite]
- Phosphorylation at Ser730 by PRKAA1 [PhosphoSite]; MTOR [HPRD, PhosphoSite, phosphoELM]
- Phosphorylation at Ser954 by CDK4 [PhosphoSite]
- Acetylation at Lys1117 by EHMT2 [dbPTM; PMID 16916647, 19608861, 21947282]
- Binding partners, no direction known: CXXC1 [SPIKE; PMID 18680430]; DMAP1 [HINT, HPRD, Lit-BM-17; PMID 10888872, 33961781]; [this gene product] [BioGRID, HINT, HPRD; PMID 19173286, 21389349, 26070743, 10888886]; DNMT3B [HINT, HPRD; PMID 12145218, 22094255, 27728808]; EED [HINT, HPRD, IntAct, SPIKE; PMID 16357870, 22094255, 17145710]; EZH2 [HINT, HPRD, IntAct, SPIKE; PMID 16357870, 22094255, 17145710]; HDAC1 [BioGRID, HINT, HPRD; PMID 17707923, 22274925, 17934516, 17967891, 27593931, 10615135]; HDAC2 [HINT, HPRD, Lit-BM-17, SPIKE; PMID 10888872, 17967891, 21670149, 23708667]; RB1 [HINT, HPRD; PMID 10888886, 11847125]; SIRT1 [HINT, IntAct; PMID 21947282, 22094255]; TRIM27 [HPRD, SPIKE; PMID 16169070, 16713569]; USP7 [ELM, HINT, Lit-BM-17; PMID 25960197, 19615732, 21045206, 21268065, 21745816, 25753001, 26496610, 22411829]; YWHAZ [HINT, SPIKE; PMID 15161933, 35271311]

Intercellular roles and location: intracellular, receptor

Target: DNMT1
Identifier: P26358
Protein name: DNA (cytosine-5)-methyltransferase 1